diphenyl phosphite
Mus musculus, Comparative Toxicogenomics Database, MeSH C507805

Interactions in context:
- diphenyl phosphite binds to and results in increased activity of NR1I2 protein (PMID 33049310)
